Curated chemical-gene interactions, Comparative Toxicogenomics Database
Organism: Mus musculus

Interactions in context:
- the compound inhibits the reaction [[Ethanol co-treated with High Fructose Corn Syrup co-treated with lard] results in decreased expression of BDNF protein] (PMID 37054933)
- the compound inhibits the reaction [[lard co-treated with Ethanol co-treated with High Fructose Corn Syrup] results in increased activity of CAT protein] (PMID 37023972)
- the compound inhibits the reaction [[Ethanol co-treated with High Fructose Corn Syrup co-treated with lard] results in decreased expression of CREB1 protein] (PMID 37054933)
- the compound inhibits the reaction [[lard co-treated with Ethanol co-treated with High Fructose Corn Syrup] results in decreased activity of CS protein] (PMID 37023972)
- the compound inhibits the reaction [[Ethanol co-treated with High Fructose Corn Syrup co-treated with lard] results in decreased expression of DLG4 protein] (PMID 37054933)
- the compound inhibits the reaction [[lard co-treated with Ethanol co-treated with High Fructose Corn Syrup] results in increased activity of G6PC3 protein] (PMID 37023972)
- the compound inhibits the reaction [[lard co-treated with Ethanol co-treated with High Fructose Corn Syrup] results in increased expression of GHSR protein] (PMID 37023972)
- the compound inhibits the reaction [[Ethanol co-treated with High Fructose Corn Syrup co-treated with lard] results in increased expression of GRIN2A protein] (PMID 37054933)
- the compound inhibits the reaction [[Ethanol co-treated with High Fructose Corn Syrup co-treated with lard] results in increased expression of GRIN2B protein] (PMID 37054933)
- the compound inhibits the reaction [[Ethanol co-treated with High Fructose Corn Syrup co-treated with lard] results in increased expression of IL1B protein] (PMID 37054933)
- the compound inhibits the reaction [Freund's Adjuvant results in increased expression of IL1B protein] (PMID 31926916)
- the compound inhibits the reaction [[lard co-treated with Ethanol co-treated with High Fructose Corn Syrup] results in increased expression of IL1B protein] (PMID 37023972)
- the compound inhibits the reaction [[lard co-treated with Ethanol co-treated with High Fructose Corn Syrup] results in decreased phosphorylation of IRS1 protein] (PMID 37023972)
- the compound inhibits the reaction [[lard co-treated with Ethanol co-treated with High Fructose Corn Syrup] results in decreased expression of LEPR protein] (PMID 37023972)
- the compound inhibits the reaction [Freund's Adjuvant results in increased expression of MPO protein] (PMID 31926916)
- the compound inhibits the reaction [[Ethanol co-treated with High Fructose Corn Syrup co-treated with lard] results in increased expression of NLRP3 protein] (PMID 37054933)
- the compound inhibits the reaction [[Ethanol co-treated with High Fructose Corn Syrup co-treated with lard] results in increased expression of NOS2 protein] (PMID 37054933)
- the compound inhibits the reaction [[Ethanol co-treated with High Fructose Corn Syrup co-treated with lard] results in decreased expression of NTRK2 protein] (PMID 37054933)
- the compound inhibits the reaction [[Ethanol co-treated with High Fructose Corn Syrup co-treated with lard] results in increased expression of PTGS2 protein] (PMID 37054933)
- the compound inhibits the reaction [Freund's Adjuvant results in increased expression of PTGS2 protein] (PMID 31926916)
- the compound inhibits the reaction [[lard co-treated with Ethanol co-treated with High Fructose Corn Syrup] results in increased expression of PTGS2 protein] (PMID 37023972)
- the compound inhibits the reaction [[lard co-treated with Ethanol co-treated with High Fructose Corn Syrup] results in decreased expression of SLC2A14 protein] (PMID 37023972)
- the compound inhibits the reaction [[lard co-treated with Ethanol co-treated with High Fructose Corn Syrup] results in decreased expression of SLC2A2 protein] (PMID 37023972)
- the compound inhibits the reaction [[Ethanol co-treated with High Fructose Corn Syrup co-treated with lard] results in decreased expression of SYP protein] (PMID 37054933)
- the compound inhibits the reaction [[Ethanol co-treated with High Fructose Corn Syrup co-treated with lard] results in increased expression of TNF protein] (PMID 37054933)
- the compound inhibits the reaction [Freund's Adjuvant results in increased expression of TNF protein] (PMID 31926916)
- the compound inhibits the reaction [[lard co-treated with Ethanol co-treated with High Fructose Corn Syrup] results in increased expression of TNF protein] (PMID 37023972)

Effects on cell and tissue processes:
- the compound inhibits the reaction [Freund's Adjuvant results in increased behavioral response to pain], in Hindlimb, Foot (PMID 31926916)
- the compound inhibits the reaction [[lard co-treated with Ethanol co-treated with High Fructose Corn Syrup] results in decreased cell redox homeostasis], in Liver (PMID 37023972)
- the compound inhibits the reaction [[lard co-treated with Ethanol co-treated with High Fructose Corn Syrup] results in decreased cholesterol homeostasis], in Liver (PMID 37023972)
- the compound inhibits the reaction [Freund's Adjuvant results in increased positive regulation of mechanosensory behavior], in Hindlimb, Foot (PMID 31926916)
- the compound inhibits the reaction [Freund's Adjuvant results in increased response to heat], in Hindlimb, Foot (PMID 31926916)
- the compound inhibits the reaction [[lard co-treated with Ethanol co-treated with High Fructose Corn Syrup] results in decreased triglyceride homeostasis], in Liver (PMID 37023972)

Compound: m-trifluoromethyl-diphenyl diselenide (MeSH C546861)
